two-component response regulator (PA3346)

Organism: Pseudomonas aeruginosa PAO1
Location: Cytoplasmic
General function: phosphorelay signal transduction system
Specific function: catalytic activity, phosphorelay response regulator activity